ZNF653 (zinc finger protein 653)
Homo sapiens, CollecTRI

Content: signed transcription factor to target gene interactions collected from curated and text-mined resources

Targets with no sign in the literature, counted as activated by default (1):
- CDKN2A (cyclin dependent kinase inhibitor 2A): HTRI; PMID 19340300
